Ligand: adrenomedullin 2/intermedin
Type: peptide

Targets:
- AM1 receptor [CALCRL|RAMP2] (agonist, full agonist; pEC50 7.5-8.3; human; PMID 29059473)
- AM2 receptor [CALCRL|RAMP3] (agonist, full agonist; pEC50 8.9-10.1; human; PMID 29059473)
- AMY1 receptor [CALCR|RAMP1] (agonist, full agonist; pEC50 8.0; human; PMID 21658025)
- AMY2 receptor [CALCR|RAMP2] (agonist, full agonist; pEC50 6.0; human; PMID 21658025)
- AMY3 receptor [CALCR|RAMP3] (agonist, full agonist; pEC50 7.0; human; PMID 21658025)
- CGRP receptor [CALCRL|RAMP1] (agonist, full agonist; pEC50 7.5-9.1; human; PMID 21658025)
- CT receptor [CALCR] (agonist, full agonist; pEC50 6.5; human; PMID 15692146)